Organism: Pseudomonas aeruginosa PAO1
Location: Cytoplasmic
Specific function: molybdenum ion binding, pyridoxal phosphate binding, catalytic activity

Gene Ontology
Function: molybdenum ion binding; pyridoxal phosphate binding; catalytic activity

Protein: hypothetical protein (PA4536)